# Module M61: glutamine biosynthetic process

Organism: Escherichia coli str. K-12 substr. MG1655
Source: Abasy Atlas
Method: natural decomposition of the regulatory network into locally independent modules

Genes:
- puuA: glutamate-putrescine ligase
- puuB: γ-glutamylputrescine oxidase
- puuC: γ-glutamyl-γ-aminobutyraldehyde dehydrogenase
- puuD: γ-glutamyl-γ-aminobutyrate hydrolase
- puuE: 4-aminobutyrate aminotransferase
- puuP: putrescine:H+ symporter PuuP
- puuR: PuuR DNA-binding transcriptional repressor
- ymjE

Enriched processes: glutamine biosynthetic process (GO:0006542, q = 3.8e-02); putrescine catabolic process (GO:0009447, q = 1.7e-15)
